Illustration of the central metabolic pathway in 24-h TCDD-treated Huh-7 cells
A Quantitative HILIC–MS/MS Assay of the Metabolic Response of Huh-7 Cells Exposed to 2,3,7,8-Tetrachlorodibenzo-p-Dioxin. Qing Liu, et al. Metabolites. 2019 Jun;9(6):118. PMC6631636, Figure 4

Illustration of the central metabolic pathway in 24-h TCDD-treated Huh-7 cells. The glycolytic pathway (yellow), amino acid metabolism (green), and nucleic acid metabolism (red) are shown. The red and blue color of the metabolites represent increasing or decreasing in the treatment group compared with the control group.

Text mining of the figure suggests these Homo sapiens genes: WDTC1, NT5C2, MATN1, EMP2
